# selenate reductase (cytochrome c)
EC 1.97.1.9
Class: Oxidoreductases > Other oxidoreductases > Sole sub-subclass for oxidoreductases that do not belong in the other subclasses
Systematic name: ferricytochrome c:selenite oxidoreductase
Also called: serA (gene name); serB (gene name); serC (gene name); selenite:reduced acceptor oxidoreductase; selenate reductase

Reaction:
  2 ferricytochrome c + selenite + H2O = 2 ferrocytochrome c + selenate

Reactions in KEGG:
  Selenite + H2O + Ferricytochrome c <=> Selenate + Ferrocytochrome c (R07229)

Substrates:
  ferricytochrome c; selenite; H2O

Products:
  ferrocytochrome c; selenate

Pathways:
  Selenocompound metabolism (map00450)

Comment:
  The periplasmic enzyme from the bacterium Thauera selenatis is a complex comprising three heterologous subunits (alpha, beta and gamma) that contains a guanylyl molybdenum cofactor, as well as multiple iron-sulfur clusters and heme b. The enzyme reduces selenate to selenite using electrons provided by a diheme cytochrome c4, which receives the electrons from the membrane quinone pool via EC 7.1.1.8, quinol---cytochrome-c reductase. Nitrate, nitrite, chlorate and sulfate are not substrates.

Orthologs:
  selenate/chlorate reductase subunit alpha (serA, clrA, K17050)
  selenate/chlorate reductase subunit beta (serB, clrB, K17051)
  Tat-targeted selenate reductase subunit YnfF (ynfF, K07310): E. coli ynfF
  selenate/chlorate reductase subunit gamma (serC, clrC, K17052)
  putative selenate reductase (ygfK, K12527): E. coli ygfK
  Tat-targeted selenate reductase subunit YnfE (ynfE, K07309): E. coli ynfE

History:
  EC 1.97.1.9 created 2003, modified 2024

References:
  Macy JM et al. Thauera selenatis gen. nov., sp. nov., a member of the beta subclass of Proteobacteria with a novel type of anaerobic respiration. Int J Syst Bacteriol 43:135-42 (1993) PMID:8427805
  Schroder I et al. Purification and characterization of the selenate reductase from Thauera selenatis. J Biol Chem 272:23765-8 (1997) PMID:9295321
  Stolz JF and Oremland RS. Bacterial respiration of arsenic and selenium. FEMS Microbiol Rev 23:615-27 (1999) PMID:10525169
  Krafft T et al. Cloning and sequencing of the genes encoding the periplasmic-cytochrome B-containing selenate reductase of Thauera selenatis. DNA Seq 10:365-77 (2000) PMID:10826693
  Maher MJ and Macy JM. Crystallization and preliminary X-ray analysis of the selenate reductase from Thauera selenatis. Acta Crystallogr D Biol Crystallogr 58:706-8 (2002) PMID:11914503
  Maher MJ et al. X-ray absorption spectroscopy of selenate reductase. Inorg Chem 43:402-4 (2004) PMID:14730999
  Lowe EC et al. Quinol-cytochrome c oxidoreductase and cytochrome c4 mediate electron transfer during selenate respiration in Thauera selenatis. J Biol Chem 285:18433-42 (2010) PMID:20388716
